A biosynthetic gene cluster
Organism: Aspergillus violaceofuscus (NCBI taxon 657443)
Biosynthetic class: PKS; NRPS, Type I
Locus: BR001648.1
Annotation: completeness unknown, quality questionable.

Genes, in cluster order
- pyvA (FAA01291.1; 3940 aa, - strand): polyketide synthase-nonribosomal peptide synthetase PyvA. predicted role: biosynthetic; domain order PKS_KS(Iterative-KS) - PKS_AT - PKS_DH - PKS_ER - PKS_KR - PKS_PP - Condensation_LCL - AMP-binding - PP-binding - TD
- pyvB (FAA01292.1; 487 aa, + strand): cytochrome P450 monooxygenase PyvB. predicted role: biosynthetic, additional; domains p450
- pyvC (FAA01293.1; 427 aa, + strand): flavin-dependent monooxygenase PyvC. predicted role: other
- pyvD (FAA01294.1; 245 aa, + strand): alpha/beta hydrolase PyvD
- pyvE (FAA01295.1; 452 aa, + strand): flavin-dependent monooxygenase PyvE. predicted role: biosynthetic, additional
- pyvF (FAA01296.1; 629 aa, + strand): glucose-methanol-choline family oxidoreductase PyvF
- pyvG (FAA01297.1; 543 aa, + strand): major facilitator superfamily transporter PyvG
- pyvH (FAA01298.1; 426 aa, - strand): O-methyltransferase PyvH. predicted role: biosynthetic, additional

References: PMID 33117309, doi:10.3389/fmicb.2020.562063

This cluster makes pyranoviolin A (MIBiG BGC0002210).

Compounds
- pyranoviolin A: SMILES CCC/C=C/C1=C(OC)C(=O)C2=C(O1)[C@@H](O)NC2=O; database ids npatlas:NPA032957